Heme A biosynthesis in Xanthobacter versatilis

Class: Porphyrin-containing compound metabolism

Sub-pathway: heme A from heme O
Step 1 of 1: Heme A synthase, gene ctaA (Xaut_4338), UniProt A7ING5, EC 1.17.99.9
  Fe(II)-heme o + 2 A + H2O => Fe(II)-heme a + 2 AH2 [RHEA:63388]
  Cofactors: heme b
  Location: Cell membrane; Multi-pass membrane protein
  Function: Catalyzes the conversion of heme O to heme A by two successive hydroxylations of the methyl group at C8. The first hydroxylation forms heme I, the second hydroxylation results in an unstable dihydroxymethyl group, which spontaneously dehydrates, resulting in the formyl group of heme A.
  Evidence for the pathway: by sequence model
